Organism: Escherichia coli K-12 MG1655
Source: RegulonDB 14.5
Location: 3210781-3214888, forward strand
Promoter sequences: the transcription start is the capital letter

Genes in order:
1. rpsU (b3065): 30S ribosomal subunit protein S21
2. dnaG (b3066): DNA primase
3. rpoD (b3067): RNA polymerase sigma factor RpoD

Transcription units:
- rpoD, from promoter rpoDp4 (sigma24), start -354 from rpoD, sequence tacaaataatgctgccacccttgaaaaactgtcgatgtgggacgatatagcagataagaaTattgctgagcaaaccttcac. Strong evidence, PMID 6186393, 6206376, 6222240, 23274360.
- rpsU, dnaG, rpoD, from promoter rpsUp1 (sigma70), start -135 from rpsU, sequence atgcgggttgatgtaaaactttgttcgcccctggagaaagcctcgtgtatactcctcaccCttataaaagtccctttcaaa; ends at a mapped terminator. Strong evidence, PMID 6186393, 6206376, 6222240, 7685758, 8316085, 2848013.
- rpsU, dnaG, rpoD, from promoter rpsUp2 (sigma70), start -69 from rpsU, sequence aaagtccctttcaaaaaaggccgcggtgctttacaaagcagcagcaattgcagtaaaattCcgcaccattttgaaataagc; repressed by DksA-ppGpp; ends at a mapped terminator. Strong evidence, PMID 6186393, 6206376, 6222240, 8316085, 2848013.
- rpsU, dnaG, rpoD, from promoter rpsUp3 (sigma70), start -46 from rpsU, sequence cggtgctttacaaagcagcagcaattgcagtaaaattccgcaccattttgaaataagctgGcgttgatgccagcggcaaac; repressed by LexA; ends at a mapped terminator. Strong evidence, PMID 6186393, 6206376, 6222240, 8316085, 2848013.
- rpoD, from promoter rpoDp1 (sigma70), start -574 from rpoD, sequence agagcggcgtttctcgccctgttccgcagctaaaacgcacgaccatgcgtatacttatagGgttgctggtgcaaaatccag; ends at a mapped terminator. Strong evidence, PMID 6186393, 6206376, 6222240, 23274360.
- rpoD, from promoter rpoDp2 (sigma70), start -410 from rpoD, sequence acttgtctctcccagccaggtctgaccaccgggcaacttttagagcactatcgtggtacaAataatgctgccacccttgaa; ends at a mapped terminator. Strong evidence, PMID 6186393, 6206376, 6222240, 23274360.
- rpoD, from promoter rpoDp3 (sigma32), start -359 from rpoD, sequence cgtggtacaaataatgctgccacccttgaaaaactgtcgatgtgggacgatatagcagatAagaatattgctgagcaaacc; ends at a mapped terminator. Strong evidence, PMID 6186393, 6206376, 6222240, 23274360.
- rpsU, from promoter rpsUp1 (sigma70), start -135 from rpsU, sequence atgcgggttgatgtaaaactttgttcgcccctggagaaagcctcgtgtatactcctcaccCttataaaagtccctttcaaa; ends at a mapped terminator. Strong evidence, PMID 6186393, 6206376, 6222240, 7685758.

Operon: rpsU-dnaG-rpoD
